Data on one enzyme class from the literature (BRENDA) (part 1 of 2)

Kameda, A.; Shiba, T.; Kawazoe, Y.; Satoh, Y.; Ihara, Y.; Munekata, M.; Ishige, K.; Noguchi, T. A novel ATP regeneration system using polyphosphate-AMP phosphotransferase and polyphosphate kinase (2001), J. Biosci. Bioeng., 91, 557-563.
Organisms: Acinetobacter johnsonii, Myxococcus xanthus, Myxococcus xanthus DK101
Natural substrates and products: AMP + [phosphate]n -> ADP + [phosphate]n-1 [Myxococcus xanthus, Acinetobacter johnsonii, Myxococcus xanthus DK101]
Substrates and products: AMP + (phosphate)n -> ADP + (phosphate)n-1 [Myxococcus xanthus, Myxococcus xanthus DK101]; GMP + [phosphate]n -> GDP + [phosphate]n-1 [Myxococcus xanthus, Acinetobacter johnsonii, Myxococcus xanthus DK101]
Metals and ions: Mg2+ (required) [Myxococcus xanthus, Acinetobacter johnsonii]
Specific activity: 12 µmol/min/mg (partially purified native enzyme, pH 8.0, 37°C, ADP synthesis) [Myxococcus xanthus]
Localisation: membrane [Myxococcus xanthus]; soluble [Acinetobacter johnsonii]
pH optimum: 8 (assay at) [Myxococcus xanthus, Acinetobacter johnsonii]
Temperature optimum: 37 °C (assay at) [Myxococcus xanthus, Acinetobacter johnsonii]
Storage: 4°C, membrane fraction, over 2 months, stable [Myxococcus xanthus]
Purification: native enzyme 200fold by membrane fraction preparation and washing with detergent Triton X-100 and SB-12 [Myxococcus xanthus]; partial [Myxococcus xanthus]
Application: synthesis (design of an ATP regeneration system with poylphosphate-AMP phosphotransferase and polyphosphate kinase. The ATP regeneration system can also be used as a GTP regeneration system) [Myxococcus xanthus]; synthesis (the phospho-conversion of AMP to ADP using polyphosphate as phosphate donor by polyphosphate-AMP phosphotransferase, PAP, followed by the synthesis of ATP from ADP through poylphosphate kinase, PPK, is used as an ATP regenrating system. The PAP-PPK ATP regeneration system can continously produce ATP in the coupled reaction from polyphosphate, whhich is a cheaper substrate than acetylphosphate, phosphoenolphosphate, or creatine phosphate. The system can also regenerate GTP from GMP. Method optimization, overview. ATP can be used for e.g. synthesis of acetly-CoA) [Myxococcus xanthus, Acinetobacter johnsonii]

van Groenstijn, J.W.; Bentvelsen, M.M.A.; Deinema, M.H.; Zehnder, A.J.B. Polyphosphate-degrading enzymes in Acinetobacter spp. and activated sludge (1989), Appl. Environ. Microbiol., 55, 219-223.
Organisms: Acinetobacter sp.
Substrates and products: AMP + (phosphate)n -> ADP + (phosphate)n-1
Activators (+): (NH4)2SO4 (stimulates)
KM: 0.58 mM for AMP (30°C, pH 7.0)
pH optimum: 8.5
pH range: 6.5-9.5 (pH 6.5: about 40% of maximal activity, pH 9.5: about 80% of maximal activity)
Temperature optimum: 40 °C
Temperature range: 18-40 °C (18°C: about 40% of maximal activity, 40°C: optimum, 45°C: no activity)

Resnick, S.M.; Zehnder, A.J.B. In vitro ATP regeneration from polyphosphate and AMP by polyphosphate:AMP phosphotransferase and adenylate kinase from Acinetobacter johnsonii 210A (2000), Appl. Environ. Microbiol., 66, 2045-2051.
Organisms: Acinetobacter johnsonii, Acinetobacter johnsonii 210A
Natural substrates and products: AMP + [phosphate]n -> ADP + [phosphate]n-1 [Acinetobacter johnsonii, Acinetobacter johnsonii 210A]
Substrates and products: 2'-dAMP + (phosphate)n -> 2'-dADP + (phosphate)n-1 [Acinetobacter johnsonii, Acinetobacter johnsonii 210A]; 2'-deoxy-AMP + [phosphate]n -> 2'-deoxy-ADP + [phosphate]n-1 [Acinetobacter johnsonii]; AMP + (phosphate)n -> ADP + (phosphate)n-1 [Acinetobacter johnsonii, Acinetobacter johnsonii 210A]; GMP, UMP, CMP and IMP are not converted to the corresponding diphosphates [Acinetobacter johnsonii, Acinetobacter johnsonii 210A]; PPT substrate specificity, overview. GMP, UMP, CMP, and IMP are not converted to the corresponding diphosphates at significant rates [Acinetobacter johnsonii, Acinetobacter johnsonii 210A]
Metals and ions: Mg2+ (required) [Acinetobacter johnsonii]
Function: ATP regeneration from AMP and polyphophate using PPT, firefly luciferase and hexokinase as model ATP-requiring enzymes, ADP can be converted to ATP by adenylate kinase, AdK. Establishment of a PPT/AdK system for ATP regeneration with coupled hexokinase, overview [Acinetobacter johnsonii]; physiological function (PPT from Acinetobacter johnsonii is specific for AMP and 2'-dAMP) [Acinetobacter johnsonii]
pH optimum: 7.6 (assay at) [Acinetobacter johnsonii]
Temperature optimum: 35 °C (assay at) [Acinetobacter johnsonii]
Application: synthesis (PPT catalyzes a key reaction in the cell-free regeneration of ATP from AMP and polyphosphate. The PPT/AdK system provides an alternative to existing enzymatic ATP regeneration systems in which phosphoenolpyruvate and acetylphosphate serve as phosphoryl donors and has the advantage that AMP and polyP are stable, inexpensive substrates) [Acinetobacter johnsonii]

Ishige, K.; Noguchi, T. Polyphosphate:AMP phosphotransferase and polyphosphate:ADP phosphotransferase activities of Pseudomonas aeruginosa (2001), Biochem. Biophys. Res. Commun., 281, 821-826.
Organisms: Pseudomonas aeruginosa
Natural substrates and products: AMP + [phosphate]n -> ADP + [phosphate]n-1 (best substrate)
Substrates and products: AMP + (phosphate)n -> ADP + (phosphate)n-1 (the activity originates from combined action of the polyphosphate:ADP phosphotransferase and adenylate kinase); AMP + [phosphate]n -> ADP + [phosphate]n-1 (best substrate is [phosphate]15); the partially purified polyphosphate:ADP phosphotransferase is independent of polyphosphate kinase, PPK, and can function as polyphosphate-dependent nucleoside diphosphate kinase, PADP, which most prefers GDP to the other three nucleoside diphosphates as a phospho-acceptor. Both of the polyphosphate-utilizing activities require short polyphosphate as a phospho-donor whose chain length is below 75. The PAP activity mainly originates from the combined action of adenylate kinase, ADK, and the PADP independent of PPK. Each partially purified enzyme alone cannot mediate phosphorylation of AMP with polyphosphate, but coincubation of the both enzymes results in a marked expression of PAP activity, confirming that PADP and ADK constitute the PAP
Metals and ions: Mg2+ (required)
Function: overexpression in strain PAO1 leads to a massive production of polyphosphate kinase, PPK, and a marked enhancement of polyphosphate-synthesizing activity, while the PAP activity is not affected by overproduction of PPK
Localisation: soluble
pH optimum: 7.4 (assay at)
Temperature optimum: 30 °C (assay at)
Purification: by gel filtration, separation from polyphosphate kinase activity

Tanaka, S.; Kuroda, A.; Kato, J.; Ikeda, T.; Takiguchi, N.; Ohtake, H. A sensitive method for detecting AMP by utilizing polyphosphate-dependent ATP regeneration and bioluminescence reactions (2001), Biochem. Eng. J., 9, 193-197.
Organisms: Acinetobacter johnsonii
Natural substrates and products: AMP + [phosphate]n -> ADP + [phosphate]n-1
Substrates and products: development of a sensitive method for detecting AMP by using polyphosphate-AMP phosphotransferase, PPT, and adenylate kinase, ADK, from Acinetobacter johnsonii in conjugation with firefly luciferase, polyP65 is used as substrate with AMP and Mg2+, overview
Metals and ions: Mg2+ (required)
Specific activity: 0.00957 µmol/min/mg (pH and temperature not specified in the publication); 9570 µmol/min/mg (purified native enzyme, pH 7.4, 30°C)
pH optimum: 7.4 (assay at)
Temperature optimum: 30 °C (assay at)
Purification: native enzyme 20.1fold by anion exchange, hydrophobic interaction, and affinity chromatography
Application: analysis (sensitive method for detecting AMP by using polyphosphate(polyP)-AMP phosphotransferase and adenylate kinase from Acinetobacter johnsonii in conjugation with firefly luciferase. The method allows detection of AMP over the concentration range of 0.3-100 pmol per assay); diagnostics (AMP is known to have potential for use as a reliable indicator in hygiene monitoring, the development of a sensitive method for detecting AMP, by using polyphosphate-AMP phosphotransferase and adenylate kinase in conjugation with firefly luciferase, is useful to detect food samples with high sensitivity); food industry (AMP is known to have potential for use as a reliable indicator in hygiene monitoring, the development of a sensitive method for detecting AMP, by using polyphosphate-AMP phosphotransferase and adenylate kinase in conjugation with firefly luciferase, is useful to detect food samples with high sensitivity); AMP is known to have potential for use as a reliable indicator in hygiene monitoring, the development of a sensitive method for detecting AMP, by using polyphosphate-AMP phosphotransferase and adenylate kinase in conjugation with firefly luciferase, is useful to detect food samples with high sensitivity

Shiba, T.; Tsutsumi, K.; Ishige, K.; Noguchi, T. Inorganic polyphosphate and polyphosphate kinase: their novel biological function and applications (2000), Biochemistry, 65, 375-384.
Organisms: Escherichia coli
Substrates and products: AMP + (phosphate)n -> ADP + (phosphate)n-1 (polyphosphate kinase expresses poly(P):AMP phosphotransferase activity by coupling with adenylate kinase)

Bonting, C.F.C.; Kortstee, G.J.J.; Zehnder, A.J.B. Properties of polyphosphate:AMP phosphotransferase of Acinetobacter strain 210A (1991), J. Bacteriol., 173, 6484-6488.
Organisms: Acinetobacter johnsonii, Acinetobacter johnsonii 210A, Acinetobacter sp., Acinetobacter sp. 210A
Reaction and mechanism: ADP + (phosphate)n = AMP + (phosphate)n+1 (the mechanism of polyphosphate degradation by polyphosphate:AMP phosphotransferase is processive. Once bound, the polyphosphate chain does not dissociate from the enzyme until it has been utilized completely) [Acinetobacter johnsonii]
Natural substrates and products: AMP + [phosphate]n -> ADP + [phosphate]n-1 [Acinetobacter johnsonii, Acinetobacter johnsonii 210A]
Substrates and products: AMP + (phosphate)n -> ADP + (phosphate)n-1 (highest activity are found with polyphosphate molecules of 18 to 44 phosphate residues. The polyphosphate chain is degraded completely to ADP. The mechanism of the degradation is processive. No activity is obtained with ortho-, di-, tri-, and tetraphosphate) [Acinetobacter sp., Acinetobacter sp. 210A]; AMP + [phosphate]n -> ADP + [phosphate]n-1 (polyphosphate with an average chain length of 35 phosphate groups is the best substrate) [Acinetobacter johnsonii, Acinetobacter johnsonii 210A]; no activity with ortho-, di-, tri-, and tetraphosphates, highest activities with polyphosphate of a degree of polymerization between 18 and 44 phosphate groups, overview [Acinetobacter johnsonii, Acinetobacter johnsonii 210A]
Metals and ions: Mg2+ (required) [Acinetobacter johnsonii]
Inhibitors (-): ATP (6 mM, 30% inhibition) [Acinetobacter sp.]; diphosphate [Acinetobacter johnsonii, Acinetobacter sp.]; EDTA [Acinetobacter johnsonii]; Tetraphosphate [Acinetobacter johnsonii]; Tetraphosphate (mixed type inhibition with polyphosphate as substrate) [Acinetobacter sp.]; Triphosphate [Acinetobacter johnsonii]; Triphosphate (mixed type inhibition with polyphosphate as substrate) [Acinetobacter sp.]
Ki: inhibition kinetics, overview [Acinetobacter johnsonii]
KM: 0.0008 mM for (Phosphate)n (pH and temperature not specified in the publication, polyphosphate with an average chain length of 35 phosphate groups) [Acinetobacter sp.]; 0.0008 mM for [phosphate]n (polyphosphate with an average chain length of 35 phosphate groups, pH 8.5, 30°C) [Acinetobacter johnsonii]; 0.26 mM for AMP (pH 8.5, 30°C) [Acinetobacter johnsonii]; 0.26 mM for AMP (pH and temperature not specified in the publication) [Acinetobacter sp.]
Specific activity: 101.2 µmol/min/mg (purified native enzyme, pH 8.5, 30°C) [Acinetobacter johnsonii]
Subunits: x * 55000, SDS-PAGE [Acinetobacter sp., Acinetobacter johnsonii]
Molecular weight: 55000 Da (x * 55000, SDS-PAGE) [Acinetobacter sp., Acinetobacter johnsonii]
pH optimum: 6.5-8.5 [Acinetobacter sp., Acinetobacter johnsonii]
pH range: 5.5-10 (no activity is observed below pH 5.5 and above pH 10) [Acinetobacter sp.]; 5.5-10 (no activity below pH 5.5 and above pH 10.0) [Acinetobacter johnsonii]
Temperature optimum: 30 °C (assay at) [Acinetobacter johnsonii]
Thermal stability: 30 °C (2 h, stable) [Acinetobacter sp.]; 30 °C (purified enzyme, 2 h, completely stable) [Acinetobacter johnsonii]; 45 °C (15 min, 50% loss of activity) [Acinetobacter sp.]; 45 °C (purified enzyme, 15 min, loss of 50% activity) [Acinetobacter johnsonii]; 50 °C (15 min, complete loss of activity) [Acinetobacter sp.]; 50 °C (purified enzyme, inactivation) [Acinetobacter johnsonii]
Storage: -20°C, 1 month, about 50% loss of activity which is not due to freezing and thawing [Acinetobacter sp.]; -20°C, purified enzyme, 1 month, 50% activity remaining, activity loss is not due to freezing and thawing [Acinetobacter johnsonii]
Purification: native enzyme 1511fold from strain 210A by streptomycin sulfate precipitation, two steps of anion exchange chromatography, hydrophobic interaction chromatography, and gel filtration [Acinetobacter johnsonii]

Ishige, K.; Noguchi, T. Inorganic polyphosphate kinase and adenylate kinase participate in the polyphosphate:AMP phosphotransferase activity of Escherichia coli (2000), Proc. Natl. Acad. Sci. USA, 97, 14168-14171.
Organisms: Escherichia coli, Escherichia coli JM109
Natural substrates and products: AMP + [phosphate]n -> ADP + [phosphate]n-1 [Escherichia coli, Escherichia coli JM109]; Escherichia coli strain JM109 possesses a very low level of intrinsic PAP activity that catalyzes the synthesis of ADP from AMP and polyphosphate. PPK and ADK together constitute the PAP activity, where it phosphorylates AMP with polyphosphate [Escherichia coli, Escherichia coli JM109]
Substrates and products: AMP + (phosphate)n -> ADP + (phosphate)n-1 (polyphosphate kinase and adenylate kinase together constitute the polyP:AMP phosphotransferase activity. Polyphosphate kinase and adenylate kinase form a complex in the presence of polyphosphate) [Escherichia coli, Escherichia coli JM109]
Function: polyphosphate kinase, PPK, responsible for the processive synthesis of inorganic polyphosphate from ATP in Escherichia coli, can transfer in reverse the terminal phosphate residue of polyphosphate to ADP to yield ATP. When coexpressed with adenylate kinase, ADK, in Escherichia coli, PPK and ADK together highly enhance the PAP activity in Escherichia coli [Escherichia coli]

Zhang, H.; Rao, N.N.; Shiba, T.; Kornberg, A. Inorganic polyphosphate in the social life of Myxococcus xanthus: motility, development, and predation (2005), Proc. Natl. Acad. Sci. USA, 102, 13416-13420.
Organisms: Myxococcus xanthus
Natural substrates and products: AMP + (phosphate)n -> ADP + (phosphate)n-1 (pap mutant is impaired in social motility, but shows only slightly reduced abilities in development and predation)
Substrates and products: AMP + (phosphate)n -> ADP + (phosphate)n-1

Shi, X.; Rao, N.N.; Kornberg, A. Inorganic polyphosphate in Bacillus cereus (2004), Proc. Natl. Acad. Sci. USA, 49, 17061-17065.
Organisms: Bacillus cereus
Natural substrates and products: AMP + (phosphate)n -> ADP + (phosphate)n-1 (enzyme is involved in metabolism of polyphosphate)
Substrates and products: AMP + (phosphate)n -> ADP + (phosphate)n-1

Bonting, C.; Gerards, R.; Zehnder, A.; Kortstee, G. Purification and properties of pyrophosphatase of Acinetobacter johnsonii 210A and its involvement in the degradation of polyphosphate (1999), Biodegradation, 10, 393-398.
Organisms: Acinetobacter johnsonii, Acinetobacter johnsonii 210A
Inhibitors (-): diphosphate (inhibits the hydrolysis of high-molecular polyphosphate) [Acinetobacter johnsonii]; Tetraphosphate (inhibits the hydrolysis of high-molecular polyphosphate) [Acinetobacter johnsonii]; Triphosphate (inhibits the hydrolysis of high-molecular polyphosphate) [Acinetobacter johnsonii]
Function: physiological function (the inhibition of polyphosphate:AMP phosphotransferase-mediated degradation by diphosphate and triphosphate is abolished by the inorganic diphosphatase, EC 3.6.1.1) [Acinetobacter johnsonii]

Itoh, H.; Shiba, T. Polyphosphate synthetic activity of polyphosphate:AMP phosphotransferase in Acinetobacter johnsonii 210A (2004), J. Bacteriol., 186, 5178-5181.
Organisms: Acinetobacter johnsonii, Acinetobacter johnsonii 210A
Natural substrates and products: ADP + [phosphate]n <=> AMP + [phosphate]n+1 [Acinetobacter johnsonii, Acinetobacter johnsonii 210A]; AMP + [phosphate]n <=> ADP + [phosphate]n-1 [Acinetobacter johnsonii, Acinetobacter johnsonii 210A]; GDP + [phosphate]n <=> GMP + [phosphate]n+1 [Acinetobacter johnsonii, Acinetobacter johnsonii 210A]; GMP + [phosphate]n <=> GDP + [phosphate]n-1 [Acinetobacter johnsonii]
Substrates and products: AMP + [phosphate]n -> ADP + [phosphate]n-1 (best substrate) [Acinetobacter johnsonii, Acinetobacter johnsonii 210A]; CMP + [phosphate]n -> CDP + [phosphate]n-1 (low activity) [Acinetobacter johnsonii]; GMP + [phosphate]n -> GDP + [phosphate]n-1 [Acinetobacter johnsonii]; the forward reaction of polyphosphate utilization is preferred compared to the reverse reaction of polyphosphate synthesis. ADP is preferred over GDP as a phosphate donor for poly(P) synthesis. PAP of Acinetobacter johnsonii strain 210A is a type of poly(P) kinase that uses ADP and GDP as substrates, cf. EC 2.7.4.1. Analysis of the reversibility of the PAP reaction. The equilibrium ratio for the AMP and ADP formation by PAP is 1:19 in the presence of 100 mM MgCl2 and is changed to 1:9.6, i.e. 9.4% of 5 mM ADP is converted to AMP, in the presence of 20 mM MgCl2 [Acinetobacter johnsonii, Acinetobacter johnsonii 210A]; UMP + [phosphate]n -> UDP + [phosphate]n-1 (low activity) [Acinetobacter johnsonii]
Metals and ions: Mg2+ (required, best at 100 mM for polyphosphate utilization/ADP synthesis and 20 mM for polyphosphate synthesis. The equilibrium ratio for the AMP and ADP formation by PAP is 1:19 in the presence of 100 mM MgCl2 and is changed to 1:9.6, i.e. 9.4% of 5 mM ADP is converted to AMP, in the presence of 20 mM MgCl2) [Acinetobacter johnsonii]
KM: 0.27 mM for AMP (forward reaction of ADP synthesis, pH 8.0, 37°C) [Acinetobacter johnsonii]; 8.3 mM for ADP (reverse reaction of polyphosphate synthesis, pH 8.0, 37°C) [Acinetobacter johnsonii]
pH optimum: 8 (assay at) [Acinetobacter johnsonii]
Temperature optimum: 37 °C (assay at) [Acinetobacter johnsonii]

Shiba, T.; Itoh, H.; Kameda, A.; Kobayashi, K.; Kawazoe, Y.; Noguchi, T. Polyphosphate:AMP phosphotransferase as a polyphosphate-dependent nucleoside monophosphate kinase in Acinetobacter johnsonii 210A (2005), J. Bacteriol., 187, 1859-1865.
Organisms: Acinetobacter johnsonii, Acinetobacter johnsonii 210A
Natural substrates and products: AMP + [phosphate]n -> ADP + [phosphate]n-1 [Acinetobacter johnsonii, Acinetobacter johnsonii 210A]
Substrates and products: AMP + [phosphate]n -> ADP + [phosphate]n-1 (best substrate) [Acinetobacter johnsonii, Acinetobacter johnsonii 210A]; CMP + [phosphate]n -> CDP + [phosphate]n-1 (0.09% of the activity with AMP) [Acinetobacter johnsonii, Acinetobacter johnsonii 210A]; dAMP + [phosphate]n -> dADP + [phosphate]n-1 (18% of the activity with AMP) [Acinetobacter johnsonii]; dCMP + [phosphate]n -> dCDP + [phosphate]n-1 (0.008% of the activity with AMP) [Acinetobacter johnsonii]; dGMP + [phosphate]n -> dGDP + [phosphate]n-1 (2.6% of the activity with AMP) [Acinetobacter johnsonii]; GMP + [phosphate]n -> GDP + [phosphate]n-1 (10% of the activity with AMP) [Acinetobacter johnsonii, Acinetobacter johnsonii 210A]; IMP + [phosphate]n -> IDP + [phosphate]n-1 (2.2% of the activity with AMP) [Acinetobacter johnsonii]; PAP acts as a poly(P)-dependent NMP kinase, activity for AMP by PAP is about 10times greater than that for GMP and 770 and about 1100times greater than that for UMP and CMP. ATP production by the coupled reactions of recombinant PAP and purified Escherichia coli poly(P) kinases from AMP. The purified recombinant PAP enzyme has not only strong PAP activity but also shows poly(P)-dependent nucleoside monophosphate kinase activity, by which it converts ribonucleoside monophosphates and deoxyribonucleoside monophosphates into ribonucleoside diphosphates and deoxyribonucleoside diphosphates, respectively [Acinetobacter johnsonii, Acinetobacter johnsonii 210A]; TMP + [phosphate]n -> TDP + [phosphate]n-1 (0.012% of the activity with AMP) [Acinetobacter johnsonii]; UMP + [phosphate]n -> UDP + [phosphate]n-1 (0.13% of the activity with AMP) [Acinetobacter johnsonii]
Metals and ions: Mg2+ (specifically required, lowers the Km for the nucleotide substrate) [Acinetobacter johnsonii]; other metal ions such as Mn2+, Fe2+, Ca2+, Cu2+, Zn2+, and Co2+ cannot enhance the activity [Acinetobacter johnsonii]
Inhibitors (-): ammonium sulfate (slightly inhibitory at 50 mM) [Acinetobacter johnsonii]
KM: 0.27 mM for AMP (recombinant PAP, pH 8.0, 37°C) [Acinetobacter johnsonii]; 0.45 mM for AMP (recombinant PAP, pH 8.0, 37°C, in presence of 50 mM (NH4)2SO4) [Acinetobacter johnsonii]; 4.4 mM for GMP (recombinant PAP, pH 8.0, 37°C) [Acinetobacter johnsonii]
kcat: 35 s-1 for GMP (recombinant PAP, pH 8.0, 37°C) [Acinetobacter johnsonii]; 151.7 s-1 for AMP (recombinant PAP, pH 8.0, 37°C, in presence of 50 mM (NH4)2SO4) [Acinetobacter johnsonii]; 166.7 s-1 for AMP (recombinant PAP, pH 8.0, 37°C) [Acinetobacter johnsonii]
kcat/KM: 7.83 mM-1 s-1 for GMP (recombinant PAP, pH 8.0, 37°C) [Acinetobacter johnsonii]; 333.3 mM-1 s-1 for AMP (recombinant PAP, pH 8.0, 37°C, in presence of 50 mM (NH4)2SO4) [Acinetobacter johnsonii]; 616.7 mM-1 s-1 for AMP (recombinant PAP, pH 8.0, 37°C) [Acinetobacter johnsonii]
Specific activity: 2.48 µmol/min/mg (crude extract of recombinant Escherichia coli strain JM109, pH 8.0, 37°C) [Acinetobacter johnsonii]; 24.9 µmol/min/mg (purified recombinant PAP tetramer, pH 8.0, 37°C) [Acinetobacter johnsonii]; 54.9 µmol/min/mg (purified recombinant PAP dimer, pH 8.0, 37°C) [Acinetobacter johnsonii]
Function: PAP contains two putative phosphate-binding motifs, P-loops. The similarity between PAP and the PPK2 homologues indicates that there is a common mechanism by which these enzymes use poly(P) for phosphorylation of nucleosides. The C-terminal region of PAP, including one P-loop (amino acids 286 to 292), is thought to be essential for poly(P)-dependent nucleotide phosphorylation. An additional P-loop in the N-terminal region (amino acids 45 to 51) of PAP may play a crucial role in binding with nucleoside monophosphate [Acinetobacter johnsonii]
Subunits: x * 55800, recombinant pPAP2, SDS-PAGE [Acinetobacter johnsonii]
Molecular weight: 55800 Da (x * 55800, recombinant pPAP2, SDS-PAGE) [Acinetobacter johnsonii]
pH optimum: 8-9 (recombinant enzyme) [Acinetobacter johnsonii]
Temperature optimum: 50 °C (recombinant enzyme) [Acinetobacter johnsonii]
Temperature range: 30-50 °C (the level of activity at 50°C is 3.2fold and 1.8fold higher than that at 30°C and 37°C, respectively) [Acinetobacter johnsonii]
pH stability: 7-11 (purified recombinant enzyme, stable at) [Acinetobacter johnsonii]
Thermal stability: 45 °C (purified recombinant PAP, 10 min, 40% activity remaining without polyphosphate, 85% activity remaining in presence of 10 mM polyphosphate) [Acinetobacter johnsonii]
Cloning: gene pap, construction of a cDNA library expressed in Escherichia coli, DNA and amino acid sequence determination and analysis, overexpression of pPAP2 from plasmid in Escherichia coli strain JM109 [Acinetobacter johnsonii]
Purification: recombinant pPAP2 dimer 22.1fold from Escherichia coli strain JM109 by ammonium sulfate fractionation, anion exchange and hydroxyapatite chromatography, and gel filtration [Acinetobacter johnsonii]

Motomura, K.; Hirota, R.; Okada, M.; Ikeda, T.; Ishida, T.; Kuroda, A. A new subfamily of polyphosphate kinase 2 (class III PPK2) catalyzes both nucleoside monophosphate phosphorylation and nucleoside diphosphate phosphorylation (2014), Appl. Environ. Microbiol., 80, 2602-2608.
Organisms: Meiothermus ruber, Meiothermus ruber NBRC 106122
Natural substrates and products: ADP + (phosphate)n -> ATP + (phosphate)n-1 (cf. EC 2.7.4.1) [Meiothermus ruber, Meiothermus ruber NBRC 106122]; AMP + (phosphate)n -> ADP + (phosphate)n-1 [Meiothermus ruber, Meiothermus ruber NBRC 106122]; class III PPK2 shows broad substrate specificity over purine and pyrimidine bases. This class III PPK2 possesses both class I and II activities [Meiothermus ruber, Meiothermus ruber NBRC 106122]
Substrates and products: ADP + (phosphate)n <=> ATP + (phosphate)n-1 (cf. EC 2.7.4.1) [Meiothermus ruber, Meiothermus ruber NBRC 106122]; AMP + (phosphate)n <=> ADP + (phosphate)n-1 [Meiothermus ruber]; class III PPK2 shows broad substrate specificity, the enzyme prefers polyphosphate of 25 to 50 in chain length. PPK2 also possesses PAP activity [Meiothermus ruber, Meiothermus ruber NBRC 106122]
Metals and ions: Mg2+ (less effective than Mn2+) [Meiothermus ruber]; Mn2+ (Meiothermus ruber PPK2 requires Mn2+ rather than Mg2+ for its activity) [Meiothermus ruber]
Activators (+): the enzyme is not activated in the presence of ammonium sulfate [Meiothermus ruber]
Specific activity: 0.08 µmol/min/mg (AMP to ATP activity of the mutant E126N, pH 7.0, 70°C) [Meiothermus ruber]; 0.28 µmol/min/mg (AMP to ATP activity of the mutant E126G, pH 7.0, 70°C) [Meiothermus ruber]; 0.37 µmol/min/mg (ADP to ATP activity of the mutant E126N, pH 7.0, 70°C) [Meiothermus ruber]; 0.63 µmol/min/mg (ADP to ATP activity of the mutant E126G, pH 7.0, 70°C) [Meiothermus ruber]; 1.6 µmol/min/mg (AMP to ATP activity of the wild-type enzyme, pH 7.0, 70°C) [Meiothermus ruber]; 2.7 µmol/min/mg (ADP to ATP activity of the wild-type enzyme, pH 7.0, 70°C) [Meiothermus ruber]
Function: evolution (polyphosphate kinases, responsible for the synthesis and utilization of polyphosphate, are divided into two families (PPK1 and PPK2) due to differences in amino acid sequence and kinetic properties. Phylogenetic analysis suggests that the PPK2 family is divided into three subfamilies (classes I, II, and III). Class I and II PPK2s catalyze nucleoside diphosphate and nucleoside monophosphate phosphorylation, respectively. Class III PPK2 catalyzes both nucleoside monophosphate and nucleoside diphosphate phosphorylation synthesizing ATP from AMP. Class III PPK2 shows broad substrate specificity over purine and pyrimidine bases. Class III PPK2 possesses both class I and II activities. The class III subfamily is closest to a PPK2 ancestor, overview) [Meiothermus ruber]; residue E126 is important for class III PPK2 activity. Structure homology modeling using the Arthrobacter aurescens PPK2 enzyme (PDB ID 3RHF) sequence as template [Meiothermus ruber]; physiological function (enzyme PPK2 catalyzes preferentially polyphosphate-driven nucleotide phosphorylation (utilization of polyphosphate), which is important for the survival of microbial cells under conditions of stress or pathogenesis. Class III PPK2 catalyzes both nucleoside monophosphate and nucleoside diphosphate phosphorylation, synthesizing ATP from AMP by a single enzyme) [Meiothermus ruber]
Variants: E126G (site-directed mutagenesis, ATP synthesis activity from AMP by the mutants is reduced to 17.5% and ATP synthesis activity from ADP to 23.3% of the wild-type enzyme) [Meiothermus ruber]; E126N (site-directed mutagenesis, ATP synthesis activity from AMP by the mutants is reduced to 5.0% of the wild-type enzyme) [Meiothermus ruber]
Subunits: monomer (1 * 32000, recombinant His-tagged enzyme, SDS-PAGE, 1 * 31600, about, sequence calculation) [Meiothermus ruber]
Molecular weight: 31600 Da [Meiothermus ruber]; 32000 Da [Meiothermus ruber]
pH optimum: 7 (assay at) [Meiothermus ruber]
Temperature optimum: 60-70 °C [Meiothermus ruber]
Temperature range: 40.8 °C (activity range, profile overview) [Meiothermus ruber]
Thermal stability: 70 °C (recombinant enzyme PPK2 is stable at 70°C in the presence of both Mn2+ and polyphosphate but immediately loses its activity in the absence of either Mn2+ or polyphosphate, in the presence of Mg2+ and polyphosphate, PPK2 loses its activity within 15 min) [Meiothermus ruber]
Cloning: gene Mrub_2488, cloned from chromosomal DNA, sequence comparisons, phylogenetic analysis, recombinant expression of His-tagged enzyme in Escherichia coli strain Rosetta (DE3)pLysS [Meiothermus ruber]
Purification: recombinant His-tagged enzyme from Escherichia coli strain Rosetta (DE3)pLysS by affinity chromatography [Meiothermus ruber]

Jyoti Roy, J.; Mondal, S.; Bera, T. Polyphosphate kinase from Leishmania donovani amastigotes: A polyphosphate driven generator of ATP (2014), Int. J. Drug Develop. Res., 6, 159-164.
Organisms: Leishmania donovani, Leishmania donovani MHOM/IN/83/AG83
Natural substrates and products: ADP + (phosphate)n <=> ATP + (phosphate)n-1 (cf. EC 2.7.4.1) [Leishmania donovani, Leishmania donovani MHOM/IN/83/AG83]; AMP + (phosphate)n <=> ADP + (phosphate)n-1 [Leishmania donovani]
Substrates and products: maximum PPK activity is observed for wild-type AG83 Leishmania donovani amastigotes when ADP is the phosphate group acceptor from polyphosphate, the activity is 29 times higher than with GDP as phosphate group acceptor from polyphosphate. When AMP is the phosphate group acceptor from polyphosphate, the activity of PPK is 97times less than with ADP, existence of both PPK1 and PPK2 activity is probable in Leishmania donovani amastigotes. ATP formation from AMP shows lowest activity [Leishmania donovani, Leishmania donovani MHOM/IN/83/AG83]
Metals and ions: Mg2+ (required) [Leishmania donovani]
Specific activity: 0.0002 µmol/min/mg (ATP formation from AMP, pH 7.0, 37°C, PMM-resistant clone AG83) [Leishmania donovani]; 0.00047 µmol/min/mg (ATP formation from AMP, pH 7.0, 37°C, wild-type clone AG83) [Leishmania donovani]; 0.0005 µmol/min/mg (ATP formation from AMP, pH 7.0, 37°C, SSG-resistant clone AG83) [Leishmania donovani]
Function: physiological function (substrate level phosphorylation is essential for the survival of amastigote forms of Leishmania donovani) [Leishmania donovani]
Source tissue: amastigote [Leishmania donovani]
pH optimum: 7 (assay at) [Leishmania donovani]
Temperature optimum: 37 °C (assay at) [Leishmania donovani]

Enzyme: EC 2.7.4.33: AMP-polyphosphate phosphotransferase.
MetaCyc pathways: polyphosphate metabolism
Kameda 2001, Names used: PAP [Myxococcus xanthus, Acinetobacter johnsonii]; poylphosphate-AMP phosphotransferase [Myxococcus xanthus]
van Groenstijn 1989, Protein: strain 210A
van Groenstijn 1989, Names used: phosphotransferase, polyphosphate-adenylate; polyphosphate-AMP phosphotransferase; polyphosphate:AMP phosphotransferase
Resnick 2000, Names used: polyphosphate:AMP phosphotransferase [Acinetobacter johnsonii]; PPT [Acinetobacter johnsonii]
Ishige 2001, Names used: PADP; PAP; polyphosphate:ADP phosphotransferase; polyphosphate:AMP phosphotransferase
Tanaka 2001, Names used: polyP-AMP phosphotransferase; polyphosphate(polyP)-AMP phosphotransferase; polyphosphate-AMP phosphotransferase; PPT
Shiba 2000, Names used: poly(P):AMP phosphotransferase
Ishige 2000, Names used: PAP [Escherichia coli]; polyP:AMP phosphotransferase [Escherichia coli]
Zhang 2005, Protein: Q4JGY7
Zhang 2005, Names used: polyP:AMP phosphotransferase
Shi 2004, Names used: poly-P/AMP phosphotransferase
Bonting 1999, Names used: polyphosphate: AMP phosphotransferase [Acinetobacter johnsonii]
Itoh 2004, Protein: pap (Q83XD3) (gene pap) [Acinetobacter johnsonii, Acinetobacter johnsonii 210A]
Itoh 2004, Names used: polyphosphate:AMP phosphotransferase [Acinetobacter johnsonii]
Shiba 2005, Protein: pap (Q83XD3) (gene pap, plasmid containing the pap gene, designated pPAP2) [Acinetobacter johnsonii, Acinetobacter johnsonii 210A]
Shiba 2005, Names used: PAP [Acinetobacter johnsonii]; polyphosphate:AMP phosphotransferase [Acinetobacter johnsonii]; pPAP2 [Acinetobacter johnsonii]
Motomura 2014, Protein: A0A806DL21 (gene Mrub_2488) [Meiothermus ruber, Meiothermus ruber NBRC 106122]
Motomura 2014, Names used: class III PPK2 [Meiothermus ruber]
Jyoti Roy 2014, Protein: stibogluconate-resistant and paromomycin-resistant clone AG83 [Leishmania donovani, Leishmania donovani MHOM/IN/83/AG83]
Jyoti Roy 2014, Names used: PPK [Leishmania donovani]